# hsa-miR-3199

Organism: Mus musculus
Source: miRTarBase
Content: experimentally tested microRNA to target interactions; genes are those of the organism named

Weak evidence from HITS-CLIP聽, PMID 24038734 (1):
Gmps
